epibatidine
Homo sapiens, Comparative Toxicogenomics Database, MeSH C082748

Epibatidine affects the activity of protein:
- CHRNA7 (PMID 29248576)

Epibatidine binds to protein:
- CHRNA7 (PMID 21703337)

Interactions in context:
- [CHRNB4 protein binds to CHRNA2 protein] which binds to epibatidine (PMID 9454827)
- 2-(1'-methyl-2'-pyrrolidinyl)-7-hydroxy-1,4-benzodioxane inhibits the reaction [epibatidine binds to [CHRNA3 protein binds to CHRNB4 protein]] (PMID 21942635)
- [CHRNB4 protein binds to CHRNA3 protein] which binds to epibatidine (PMID 9454827)
- epibatidine binds to and results in increased activity of [CHRNA3 protein binds to CHRNB4 protein] (PMID 22060139)
- Acetylcholine inhibits the reaction [epibatidine binds to [CHRNA4 protein binds to CHRNB2 protein]] (PMID 14645658)
- Acetylthiocholine inhibits the reaction [epibatidine binds to [CHRNA4 protein binds to CHRNB2 protein]] (PMID 14645658)
- Alcuronium inhibits the reaction [epibatidine binds to [CHRNA4 protein binds to CHRNB2 protein]] (PMID 14645658)
- Carbachol inhibits the reaction [epibatidine binds to [CHRNA4 protein binds to CHRNB2 protein]] (PMID 14645658)
- Choline inhibits the reaction [epibatidine binds to [CHRNA4 protein binds to CHRNB2 protein]] (PMID 14645658)
- [CHRNB4 protein binds to CHRNA4 protein] which binds to epibatidine (PMID 9454827)
- cytisine inhibits the reaction [epibatidine binds to [CHRNA4 protein binds to CHRNB2 protein]] (PMID 14645658)
- decamethonium inhibits the reaction [epibatidine binds to [CHRNA4 protein binds to CHRNB2 protein]] (PMID 14645658)
- Dihydro-beta-Erythroidine inhibits the reaction [epibatidine binds to [CHRNA4 protein binds to CHRNB2 protein]] (PMID 14645658)
- Dimethylphenylpiperazinium Iodide inhibits the reaction [epibatidine binds to [CHRNA4 protein binds to CHRNB2 protein]] (PMID 14645658)
- epibatidine binds to and results in increased activity of [CHRNA4 protein binds to CHRNB2 protein] (PMID 22060139)
- epibatidine binds to [CHRNA4 protein binds to CHRNB2 protein] (PMID 14645658)
- epibatidine results in increased activity of [CHRNA4 protein binds to CHRNB2 protein] (PMID 14645658)
- Hexamethonium inhibits the reaction [epibatidine binds to [CHRNA4 protein binds to CHRNB2 protein]] (PMID 14645658)
- Lobeline inhibits the reaction [epibatidine binds to [CHRNA4 protein binds to CHRNB2 protein]] (PMID 14645658)
- methyllycaconitine inhibits the reaction [epibatidine binds to [CHRNA4 protein binds to CHRNB2 protein]] (PMID 14645658)
- Nicotine inhibits the reaction [epibatidine binds to [CHRNA4 protein binds to CHRNB2 protein]] (PMID 14645658)
- Pancuronium inhibits the reaction [epibatidine binds to [CHRNA4 protein binds to CHRNB2 protein]] (PMID 14645658)
- Physostigmine inhibits the reaction [epibatidine binds to [CHRNA4 protein binds to CHRNB2 protein]] (PMID 14645658)
- subecholine inhibits the reaction [epibatidine binds to [CHRNA4 protein binds to CHRNB2 protein]] (PMID 14645658)
- Succinylcholine inhibits the reaction [epibatidine binds to [CHRNA4 protein binds to CHRNB2 protein]] (PMID 14645658)
- Tubocurarine inhibits the reaction [epibatidine binds to [CHRNA4 protein binds to CHRNB2 protein]] (PMID 14645658)
- Vecuronium Bromide inhibits the reaction [epibatidine binds to [CHRNA4 protein binds to CHRNB2 protein]] (PMID 14645658)
- 1-(5-chloro-2,4-dimethoxyphenyl)-3-(5-methylisoxazol-3-yl)urea promotes the reaction [epibatidine affects the activity of CHRNA7 protein] (PMID 29248576)
- Bungarotoxins inhibits the reaction [epibatidine binds to CHRNA7 protein] (PMID 21703337)
- Carbachol inhibits the reaction [epibatidine binds to CHRNA7 protein] (PMID 21703337)
- methyllycaconitine inhibits the reaction [epibatidine binds to CHRNA7 protein] (PMID 21703337)
- PNU-282987 inhibits the reaction [epibatidine binds to CHRNA7 protein] (PMID 21703337)
- SAD-128 analog inhibits the reaction [epibatidine binds to CHRNA7 protein] (PMID 21703337)

Effects on cell and tissue processes:
- [epibatidine co-treated with 1-(5-chloro-2,4-dimethoxyphenyl)-3-(5-methylisoxazol-3-yl)urea] results in increased positive regulation of cytosolic calcium ion concentration, in Induced Pluripotent Stem Cells, Neurons, Cells, Cultured (PMID 25906356)
